MetaCyc pathway: D-galactose degradation IV

5 reactions in ModelSEED biochemistry, ordered through shared intermediates.

1. rxn11552 | galactitol:NADP+ 1-oxidoreductase | NADPH + H+ + Galactose <=> NADP + Dulcose | EC 1.1.1.21; dG'0 -6.4 +/- 0.7 kcal/mol (eQuilibrator)
2. rxn22377 | D-galactitol dehydrogenase | NAD + Dulcose <=> NADH + H+ + L-xylo-3-hexulose | EC 1.1.1.-; dG'0 6.4 +/- 0.5 kcal/mol (eQuilibrator)
3. rxn22378 | L-xylo-3-hexulose reductase | L-xylo-3-hexulose + Donor-H2 <=> Sorbitol + Acceptor
4. rxn44953 | unnamed reaction | NADPH + H+ + L-xylo-3-hexulose <=> NADP + Sorbitol | dG'0 -5.8 +/- 0.5 kcal/mol (eQuilibrator)
5. rxn15126 | galactitol:NADP+ 1-oxidoreductase | NADPH + H+ + beta D-Galactose <=> NADP + Dulcose | EC 1.1.1.21; dG'0 -4.9 +/- 0.5 kcal/mol (eQuilibrator)

Classes: Galactose Degradation; Sugar Degradation; Carbohydrate Degradation; Degradation/Utilization/Assimilation